PLRG1 (Homo sapiens): relations recorded in PhosphoSitePlus

PLRG1 has its phosphorylation controlled by CHEK1 [PMID 21851590, 23186163, 23749302, 23911959].